MNXR174485: PTR

Reaction: Peptides = General-Protein-Substrates + H2O
Not balanced or not checked.
Compounds:
- Peptides (MNXM588971; seedM:cpd27839), *, charge 0, SMILES [*]
- General-Protein-Substrates (MNXM733325; seedM:cpd27149), C4H5N2O3*4, charge 1, SMILES [*][NH2+][C@@H]([*])C(=O)N[C@@H]([*])C(=O)O[*]
- H2O (WATER; mnx:WATER), H2O, charge 0, SMILES [H]O[H]
EC numbers: 3.4.24.55 (pitrilysin)

The same reaction in each source database:
- ModelSEED rxn18148 (PTR; 3.4.24.55-RXN.c; Escherichia coli metalloproteinase Pi; Escherichia coli protease III; pitrilysin; protease Pi; proteinase Pi): H2O + General-Protein-Substrates = Peptides
